MIBiG BGC0000730: capsular polysaccharide

Organism: Klebsiella pneumoniae (NCBI taxon 573)
Biosynthetic class: saccharide
Locus: AB289647.1
Annotation: completeness unknown, quality questionable.

Compounds
capsular polysaccharide: C36H60O32, 1004.3068 Da; SMILES C(C1C(C(C(C(O1)OC2C(C(OC(C2OC3C(C(C(C(O3)C(=O)O)OC4C(C(C(C(O4)CO)O)O)O)O)O)OC5C(OC(C(C5O)O)OCC6C(C(C(C(O6)O)O)O)O)CO)CO)O)O)O)O)O; database ids pubchem:3083199

Genes, in cluster order
galF (BAF47009.1; 298 aa, + strand): UDP-glucose pyrophosphorylase. predicted role: biosynthetic, additional; domains NTP_transf_3
acidPPc (BAF47010.1; 209 aa, + strand): acid phosphatase homologue
wzi (BAF47011.1; 479 aa, + strand): surface assembly of capsule
wza (BAF47012.1; 379 aa, + strand): multimeric putative translocation channel. predicted role: transport; domains Poly_export
wzb (BAF47013.1; 148 aa, + strand): protein tyrosine phosphatase
wzc (BAF47014.1; 723 aa, + strand): putative transmembrane protein. predicted role: biosynthetic, additional
wbap (BAF47015.1; 476 aa, + strand): UDP-Gal::undecaprenolphosphate Gal-1-P transferase. predicted role: biosynthetic, additional; domains Bac_transf
wzy (BAF47016.1; 283 aa, + strand): polymerase. predicted role: biosynthetic, additional; domains Wzy_C
BAF47017.1 (172 aa, + strand): putative acetyltransferase
wcaN (BAF47018.1; 287 aa, + strand): glycosyltransferase. predicted role: biosynthetic, additional; domains Glycos_transf_2
wcaO (BAF47019.1; 377 aa, + strand): glycosyltransferase. predicted role: biosynthetic, additional; domains Glycos_transf_1
BAF47020.1 (416 aa, + strand): putative glycosyl hydrolase
wbaZ (BAF47021.1; 387 aa, + strand): glycosyltransferase. predicted role: biosynthetic, additional; domains Glycos_transf_1
wzx (BAF47022.1; 419 aa, + strand): flippase. predicted role: biosynthetic, additional; domains Polysacc_synt
gnd (BAF47023.1; 468 aa, + strand): 6-phosphogluconate dehydrogenase. predicted role: biosynthetic, additional

References: PMID 17599305